Kinetic measurements of one enzymatic reaction
Arabidopsis thaliana: S-(hydroxymethyl)glutathione dehydrogenase (EC 1.1.1.284).
  - forward direction; recombinant; pH 8, 25 °C; kcat 22.52 s^-1, Km(S-(Hydroxymethyl)glutathione) 7e-06 M, concentration(NAD+) 0.0024 M, kcat/Km(S-(Hydroxymethyl)glutathione) 3.217e+06 M^-1 s^-1
Branchiostoma lanceolatum: alcohol dehydrogenase (EC 1.1.1.1), Adh3 (Q9NJC3). Source: Amphioxus alcohol dehydrogenase is a class 3 form of single type and of structural conservation but with unique developmental expression (PMID 11054102).
  - forward direction; recombinant; pH 8, 25 °C; kcat 11.33 s^-1, Km(NAD+) 1.1e-05 M, Km(S-(Hydroxymethyl)glutathione) 4.4e-06 M, kcat/Km(S-(Hydroxymethyl)glutathione) 2.5e+06 M^-1 s^-1
Danio rerio: alcohol dehydrogenase (EC 1.1.1.1), adh8b (Q7T2J4). Source: Two zebrafish alcohol dehydrogenases share common ancestry with mammalian class I, II, IV, and V alcohol dehydrogenase genes but have distinct functional characteristics (PMID 15231826).
  - forward direction; rate law Michaelis-Menten; recombinant; pH 7.4, 28 °C; concentration(NAD+) 0.001 M, concentration(unknown compound) 0.025 mg/ml, Km(S-(Hydroxymethyl)glutathione) 0.0002 M, Vmax 5e-07 mol s^-1 g^-1, concentration(S-(Hydroxymethyl)glutathione) 3.125e-05 to 0.01 M
Drosophila melanogaster: S-(hydroxymethyl)glutathione dehydrogenase (EC 1.1.1.284), Fdh (P46415). Source: Fundamental molecular differences between alcohol dehydrogenase classes (PMID 8197167).
  - forward direction; pH 8; concentration(NAD+) 0.0024 M, Km(S-(Hydroxymethyl)glutathione) 6e-06 M, kcat 16 s^-1, kcat/Km(S-(Hydroxymethyl)glutathione) 2.667e+06 M^-1 s^-1
Homo sapiens: alcohol dehydrogenase (EC 1.1.1.1).
  - forward direction; rate law Michaelis-Menten; recombinant; pH 7.5, 25 °C; Km(S-(Hydroxymethyl)glutathione) 2e-06 ± 6e-07 M, kcat/Km(S-(Hydroxymethyl)glutathione) 9.667e+05 M^-1 s^-1, concentration(NAD+) 0.0024 M, kcat 1.917 ± 0.08333 s^-1
  - forward direction; rate law Michaelis-Menten; recombinant; pH 7.5, 25 °C; Km(NAD+) 7e-06 ± 1.5e-06 M, kcat/Km(NAD+) 2.167e+05 M^-1 s^-1, concentration(S-(Hydroxymethyl)glutathione) 0.0003 M, kcat 1.5 ± 0.08333 s^-1
Homo sapiens: alcohol dehydrogenase (EC 1.1.1.1), ADH5 (P11766). Source: Reduction of S-nitrosoglutathione by human alcohol dehydrogenase 3 is an irreversible reaction as analysed by electrospray mass spectrometry (PMID 12631283).
  - forward direction
  values for wildtype Alcohol dehydrogenase class-3, pH 7.5, 25.0 °C: Km(S-(Hydroxymethyl)glutathione) 2e-06 M, Km(NAD+) 7e-06 M, kcat(S-(Hydroxymethyl)glutathione) 1.917 s^-1, kcat(NAD+) 1.5 s^-1, kcat/Km(S-(Hydroxymethyl)glutathione) 9.667e+05 M^-1 s^-1, kcat/Km(NAD+) 2.167e+05 M^-1 s^-1
  values for mutant Alcohol dehydrogenase class-3 Arg115Ser, pH 7.5, 25.0 °C: Km(S-(Hydroxymethyl)glutathione) 0.00027 M, Km(NAD+) 1.1e-05 M, kcat(S-(Hydroxymethyl)glutathione) 2.25 s^-1, kcat(NAD+) 1.333 s^-1, kcat/Km(S-(Hydroxymethyl)glutathione) 8333 M^-1 s^-1, kcat/Km(NAD+) 1.217e+05 M^-1 s^-1
  values for mutant Alcohol dehydrogenase class-3 Arg115Lys, pH 7.5, 25.0 °C: Km(S-(Hydroxymethyl)glutathione) 0.00015 M, Km(NAD+) 1.1e-05 M, kcat(S-(Hydroxymethyl)glutathione) 2.5 s^-1, kcat(NAD+) 1.833 s^-1, kcat/Km(S-(Hydroxymethyl)glutathione) 1.667e+04 M^-1 s^-1, kcat/Km(NAD+) 1.667e+05 M^-1 s^-1
Homo sapiens: alcohol dehydrogenase (EC 1.1.1.1), ADH5 (P11766). Source: Hydrophobic anion activation of human liver chi chi alcohol dehydrogenase (PMID 2043614).
  - forward direction; tissue liver; cofactor Zn2+; rate law Michaelis-Menten; pH 8, 25 °C; kcat/Km(S-(Hydroxymethyl)glutathione) 8.333e+05 M^-1 s^-1, concentration(S-(Hydroxymethyl)glutathione) 0.001 M, Km(S-(Hydroxymethyl)glutathione) 4e-06 M, concentration(NAD+) 0.00125 M, kcat 3.333 s^-1
Homo sapiens: S-(hydroxymethyl)glutathione dehydrogenase (EC 1.1.1.284), ADH5 (P11766). Source: Mutation of Arg-115 of human class III alcohol dehydrogenase: a binding site required for formaldehyde dehydrogenase activity and fatty acid activation (PMID 8460164).
  - forward direction; tissue liver; recombinant; pH 8; kcat/Km(S-(Hydroxymethyl)glutathione) 8.833e+05 M^-1 s^-1, Km(S-(Hydroxymethyl)glutathione) 4e-06 M, kcat 3.5 s^-1, concentration(NAD+) 0.0024 M
  - forward direction; tissue liver
Oryctolagus cuniculus: S-(hydroxymethyl)glutathione dehydrogenase (EC 1.1.1.284).
  - forward direction; pH 8, 25 °C; Km(S-(Hydroxymethyl)glutathione) 4.3e-06 M

Reaction: NAD+ + S-(Hydroxymethyl)glutathione <-> NADH + H+ + S-Formylglutathione (SABIO-RK)